Aromatic Acid Breakdown in Escherichia coli UMN026
Subsystem of iECUMN_1333, a genome-scale metabolic model of Escherichia coli UMN026. It holds 4 reactions and 8 genes.

1. HPA permease
   3 Hydroxyphenylacetic acid [periplasm] + H+ [periplasm] → 3 Hydroxyphenylacetic acid [cytosol] + H+ [cytosol]
   Genes: ECUMN_4968

2. HPA monooxygenase, EC 1.14.14.9, 1.14.13.3
   3 Hydroxyphenylacetic acid + H+ + NADH + O2 → 3-4-Dihydroxyphenylacetate + H2O + NAD+  (cytosol)
   Genes: hpaC and hpaB

3. Phenylacetic acid transport via outer membrane porin
   Phenylacetic acid [extracellular space] ⇌ Phenylacetic acid [periplasm]
   Genes: phoE or ompF or ompN or ompC

4. OPET decarboxylase
   5-Carboxy-2-oxohept-3-enedioate → 2-Hydroxyhepta-2-4-dienedioate + CO2  (cytosol)
   Genes: hpaG

Genes: ECUMN_4968, phoE, ompF, ompN, ompC, hpaC, hpaB, hpaG